Reaction: 1,2-Diacyl-sn-glycerol(18:2(9Z,12Z)/22:6(4Z,7Z,10Z,13Z,16Z,19Z)) + CDP-ethanolamine = Phosphatidylethanolamine(18:2(9Z,12Z)/22:6(4Z,7Z,10Z,13Z,16Z,19Z)) + CMP
Not balanced or not checked.
Compounds:
- 1,2-Diacyl-sn-glycerol(18:2(9Z,12Z)/22:6(4Z,7Z,10Z,13Z,16Z,19Z)) (MNXM1091560; biggM:12dgr182n6226n3)
- CDP-ethanolamine (MNXM1103456; chebi:57876), C11H19N4O11P2, charge -1, SMILES NC1=NC(=O)N([C@@H]2O[C@H](COP(=O)([O-])OP(=O)([O-])OCC[NH3+])[C@@H](O)[C@H]2O)C=C1
- Phosphatidylethanolamine(18:2(9Z,12Z)/22:6(4Z,7Z,10Z,13Z,16Z,19Z)) (MNXM1093897; biggM:pe182n6226n3)
- CMP (MNXM1103302; chebi:60377), C9H12N3O8P, charge -2, SMILES NC1=NC(=O)N([C@@H]2O[C@H](COP(=O)([O-])[O-])[C@@H](O)[C@H]2O)C=C1

The same reaction in each source database:
- BiGG: CMP C9H12N3O8P + H+ + Phosphatidylethanolamine(18:2(9Z,12Z)/22:6(4Z,7Z,10Z,13Z,16Z,19Z)) = CDPethanolamine C11H19N4O11P2 + 1,2-Diacyl-sn-glycerol(18:2(9Z,12Z)/22:6(4Z,7Z,10Z,13Z,16Z,19Z))

Names: CDP-ethanolamine: diacylglycerol ethanolamine phosphotransferase (18:2(9Z,12Z)/22:6(4Z,7Z,10Z,13Z,16Z,19Z))

Source identifiers: BiGG ETHAPT_LNA_DHA_c
MetaNetX MNXR156233
